3-chlorocatechol degradation II (ortho)

Source: MetaCyc pathway diagram

Processes:
1. 3-chlorocatechol + O2 => 2 H+ + 2-chloro-cis,cis-muconate
   catalysed by: 3-chlorocatechol 1,2-dioxygenase 2; ClcA; TcbC; TfdC; chlorocatechol 1,2-dioxygenase
2. 2-chloro-cis,cis-muconate + H+ => (+)-5-chloromuconolactone
   catalysed by: chloromuconate cycloisomerase 2; chloromuconate cycloisomerase; ClcB; TcbD
3. (+)-5-chloromuconolactone => chloride + cis-dienelactone + H+
   catalysed by: ClcF; CatC
4. cis-dienelactone + H2O => H+ + 2-maleylacetate
   catalysed by: dienelactone hydrolase; ClcD; TcbE; TfdE
5. 2-maleylacetate + NAD(P)H + H+ => NAD(P)+ + 3-oxoadipate
   catalysed by: LinF; PcpE; TcpD; ClcE; TftE; MacA; PnpE; maleylacetate reductase; maleylacetate reductase 1; TcbF

Identifier: PWY-6193
